Reaction: a drug [side 1] + Na(+) [side 2] = a drug [side 2] + Na(+) [side 1]
Mass and charge balanced. Transport between compartments.
Compounds:
- a drug (MNXM1136198; metacycM:Drugs)
- Na(+) (MNXM27; chebi:29101), Na, charge 1, SMILES [Na+]

The same reaction in each source database:
- MetaCyc: a drug [inside] + Na+ [outside] <=> a drug [outside] + Na+ [inside]

Names: drug:Na+ antiport

Source identifiers: MetaCyc RXN0-2561
MetaNetX MNXR200548
